# UDP-Gal:Fuc alpha1->2Gal alpha1->3-galactosyltransferase
KEGG reaction R13172

## Equation
Globo-H + UDP-D-galactose <=> Globo-B + UDP

## Pathways
- Glycosphingolipid biosynthesis - globo and isoglobo series (map00603)
- Metabolic pathways (map01100)

## Enzymes
- fucosylgalactoside 3-alpha-galactosyltransferase (EC 2.4.1.37)

## Orthologs
- histo-blood group ABO system transferase (ABO, K00709): human ABO
